# Zur regulon

Organism: Paracoccus denitrificans PD1222
Source: RegPrecise 3
Regulator type: Transcription factor
Regulation mode: repressor
Size: 5 genes in 3 operons
Method: comparative genomics reconstruction; positions are relative to the first gene's start codon

Regulated operons:
Operon zur-znuC-znuB
  Site: TTTATGTTATATCGTAACCCGTC at -49 (score 5.3)
  zur (Pden_4139): Zinc uptake regulation protein Zur
  znuC (Pden_4138): Zinc ABC transporter, ATP-binding protein ZnuC
  znuB (Pden_4137): Zinc ABC transporter, inner membrane permease protein ZnuB
Operon yciC
  Site: GTAACGTAATAACATTACATTTA at -33 (score 5.7)
  yciC (Pden_1338): Putative zinc chaperone, COG0523 family
Operon znuA
  Site: ATGATGTTATATCGTTACATTTT at -83 (score 5.4)
  znuA (Pden_4140): Zinc ABC transporter, periplasmic-binding protein ZnuA

Biological process: Zinc homeostasis
Effector: Zinc ion, (Zn2+)
Regulator family: FUR
Regulator locus tag: Pden_4139, Pden_1260
Regulog: Zur - Rhodobacterales
